CTP biosynthesis via de novo pathway in Marinobacter nauticus (strain ATCC 700491 / DSM 11845 / VT8) (Marinobacter aquaeolei)

Class: Pyrimidine metabolism

Sub-pathway: UDP from UMP (UMPK route)
Step 1 of 1: Uridylate kinase, gene pyrH (Maqu_2546), UniProt A1U3Q2, EC 2.7.4.22
  UMP + ATP = UDP + ADP [RHEA:24400]
  Regulation: Inhibited by UTP.
  Location: Cytoplasm
  Function: Catalyzes the reversible phosphorylation of UMP to UDP.
  Evidence for the pathway: by sequence model

Sub-pathway: CTP from UDP
Step 2 of 2: CTP synthase, gene pyrG (Maqu_0919), UniProt A1TZ46, EC 6.3.4.2
  UTP + L-glutamine + ATP + H2O = CTP + L-glutamate + ADP + phosphate + 2 H(+) [RHEA:26426]
  L-glutamine + H2O = L-glutamate + NH4(+) [RHEA:15889]
  UTP + NH4(+) + ATP = CTP + ADP + phosphate + 2 H(+) [RHEA:16597]
  Regulation: Allosterically activated by GTP, when glutamine is the substrate; GTP has no effect on the reaction when ammonia is the substrate. The allosteric effector GTP functions by stabilizing the protein conformation that binds the tetrahedral intermediate(s) formed during glutamine hydrolysis. Inhibited by the product CTP, via allosteric rather than competitive inhibition.
  Function: Catalyzes the ATP-dependent amination of UTP to CTP with either L-glutamine or ammonia as the source of nitrogen. Regulates intracellular CTP levels through interactions with the four ribonucleotide triphosphates.
  Evidence for the pathway: by sequence model
